Possible Homo sapiens genes, matched automatically to the figure's text: XPC, RAD23B, LIG1, XPA, POLE, XRCC1

Caption: Nucleotide excision repair recognizes and repairs helix-distorting adducts like UV light-induced (6-4)photoproducts and cyclopyrimidine dimers. Two distinct pathways can be identified based on damage recognition, i.e., global-genome NER and transcription-coupled NER. Full pathway descriptions and protein details can be found in the text and . Red linked bases indicate UV photodimer substrate (or possibly another helix-distorting base damage). The blue strand designates synthesized RNA during transcription.
Paper: Genome Integrity and Neurological Disease. Elle E. M. Scheijen, et al. Int J Mol Sci. 2022 Apr;23(8):4142. PMC9025063, F5
Pathway figure: Genome Integrity and Neurological Disease
